Caption: Proposed model of shared metabolic pathway wherein S-methylmalonyl-CoA from D. citri valine catabolism is provisioned to Profftella for polyketide biosynthesis.
Paper: Metabolic Interplay between the Asian Citrus Psyllid and Its Profftella Symbiont: An Achilles’ Heel of the Citrus Greening Insect Vector. John S. Ramsey, et al. PLoS One. 2015;10(11):e0140826. PMC4651294, F6
Pathway figure: Metabolic Interplay between the Asian Citrus Psyllid and Its Profftella Symbiont: An Achilles’ Heel of the Citrus Greening Insect Vector
